# The β-Amyloid Cleaving Enzyme (BACE1) Family (TC 8.A.32)

Transporter Classification Database family. Class 8: Accessory Factors Involved in Transport; subclass 8.A: Auxiliary transport proteins.

BACE1 (β-secretase1 precursor; β-APP cleaving enzyme; β-amyloid precursor protein) activity is significantly increased in the brains of Alzheimer's disease patients, potentially contributing to neurodegeneration. The voltage-gated sodium channel (Na(v)1) β2-subunit (β2), a type I membrane protein that covalently binds to Na(v)1 α-subunits, is a substrate for BACE1 and γ-secretase. BACE1-γ-secretase cleavages release the intracellular domain of β2, which increases mRNA and protein levels of the pore-forming Na(v)1.1 α-subunit in neuroblastoma cells. Similarly, endogenous β2 processing and Na(v)1.1 protein levels are elevated in brains of BACE1-transgenic mice and Alzheimer's disease patients with high BACE1 levels. However, Na(v)1.1 is retained inside the cell, and cell surface expression of the Na(v)1 α-subunits and sodium current densities are markedly reduced in both neuroblastoma cells and adult hippocampal neurons from BACE1-transgenic mice. BACE1, by cleaving beta2, thus regulates Na(v)1 α-subunit levels and controls cell-surface sodium current densities. BACE1 inhibitors may normalize membrane excitability in Alzheimer's disease patients with elevated BACE1 activity (Kim et al., 2007).

Secretases generate amyloid β-peptides which cause Alzheimer's disease (Steiner et al., 2006). The γ-secretase complex, consisting of four proteins, catalyzes intramembranous proteolysis. The complex is a spherical transmembrane particle with an interior chamber that accommodates its catalytic residues and the substrate protein. Two potential exit sites have been visualized by electron microscopy (Steiner et al., 2006). Transmembrane domain 9 of presenilin determines the dynamic conformation of the catalytic site of γ-secretase (Tolia et al., 2008).

BACE1 regulates neuronal excitability through an unorthodox, nonenzymatic interaction with members of the KCNQ (Kv7) family that give rise to M-currents, noninactivating potassium currents with slow kinetics (Hessler et al. 2015). In hippocampal neurons from BACE1(-/-) mice, loss of M-current enhanced neuronal excitability. The diminished M-current was comparable to the previously reported epileptic phenotype of BACE1-deficient mice. BACE1 amplified reconstituted M-currents, altered their voltage dependence, accelerated activation, and slowed deactivation. Biochemical evidence suggested that BACE1 physically associates with channel proteins in a beta-subunit-like fashion, establishing that BACE1 as a physiological constituent of M-currents (Hessler et al. 2015).

BACE1 has a unique sulfur rich motif (M462xxxC466xxxM470xxxC474xxxC478) in its TMS which is characteristic for proteins involved in copper ion storage and transport. This motif has been shown to promote BACE1 trimerization and binding of copper ions in vitro. Membrane-embedded BACE1 adopts a flexible trimeric structure that binds and conducts copper ions (Bittner et al. 2018). The spontaneous assembly of BACE1 trimers results in a right-handed helix packing arrangement. The sulfur rich motif defines characteristic copper ion coordination sites along a constricted, partially solvated axial pore. Sliding and tilting of BACE1-TMs along smooth A459xxxA463/464xxA467 surfaces, facilitated by a central P472 induced kink, enables copper ions to alternate between different coordination sites, including the prominent C466 and M470. Structural arrangement of BACE1-TM trimers and a mechanism for copper ion conduction have been proposed (Bittner et al. 2018). Thus, BACE1 may be a copper transporter in addition to its other functions.